hsa-miR-548j-5p
Homo sapiens, miRTarBase

Content: experimentally tested microRNA to target interactions; genes are those of the organism named

Repressed targets with strong evidence (1):
- TNS1 (tensin 1): Immunoblot, Immunohistochemistry, In situ hybridization, Luciferase reporter assay, qRT-PCR (site CAGCCUUUGGCCCCUUACUUUU, CAGCCUUUGGCCCCUAAGUAUU); PMID 26949125

Weak evidence from CLASH, PMID 23622248 (1):
- KATNAL1 (katanin catalytic subunit A1 like 1)

Weak evidence from HITS-CLIP, PMID 19536157 (4):
RYBP, SDAD1, SETD7, ZBTB37

Weak evidence from HITS-CLIP, PMID 23313552 (5):
- AQP3 (aquaporin 3 (Gill blood group))
- ITGB8 (integrin subunit beta 8)
- MKI67 (marker of proliferation Ki-67)
- PCGF5 (polycomb group ring finger 5)
- SLC43A3 (solute carrier family 43 member 3)

Weak evidence from HITS-CLIP, PMID 23706177 (1):
MTHFD1

Weak evidence from HITS-CLIP, PMID 23824327 (7):
- CLDN16 (claudin 16)
- CTCFL (CCCTC-binding factor like)
- EBNA1BP2 (EBNA1 binding protein 2)
- KDM5A (lysine demethylase 5A)
- LYRM2 (LYR motif containing 2)
- PLEKHG7 (pleckstrin homology and RhoGEF domain containing G7)
- PRKG2 (protein kinase cGMP-dependent 2)

Weak evidence from HITS-CLIP, PMID 24906430 (1):
SMIM15

Weak evidence from HITS-CLIP, PMID 27418678 (3):
- AKAP11 (A-kinase anchoring protein 11)
- MYO18A (myosin XVIIIA)
- ZNF395 (zinc finger protein 395)

Weak evidence from PAR-CLIP, PMID 20371350 (31):
- RAB8B (RAB8B, member RAS oncogene family)
- MSANTD4 (Myb/SANT DNA binding domain containing 4 with coiled-coils)
- THRAP3 (thyroid hormone receptor associated protein 3)
- GRPEL2 (GrpE like 2, mitochondrial)
- ZBTB43 (zinc finger and BTB domain containing 43)
- CCDC80 (coiled-coil domain containing 80)
- SLC67A2 (solute carrier family 67 member 2)
- COMMD3-BMI1 (COMMD3-BMI1 readthrough)
- FOXK1 (forkhead box K1)
- PRRC1 (proline rich coiled-coil 1)
- KIF3A (kinesin family member 3A)
- YAP1 (Yes1 associated transcriptional regulator)
- HSP90AA1 (heat shock protein 90 alpha family class A member 1)
- MPZL1 (myelin protein zero like 1)
- PLAGL2 (PLAG1 like zinc finger 2)
- MAP2K1 (mitogen-activated protein kinase kinase 1)
- ZWINT (ZW10 interacting kinetochore protein)
- TNIP2 (TNFAIP3 interacting protein 2)
- BBS10 (Bardet-Biedl syndrome 10)
- VDAC2 (voltage dependent anion channel 2)
- CBX3 (chromobox 3)
- KHSRP (KH-type splicing regulatory protein)
- ZNF724 (zinc finger protein 724)
- BMI1 (BMI1 proto-oncogene, polycomb ring finger)
- RCC2 (regulator of chromosome condensation 2)
- CLDN12 (claudin 12)
- KIAA1586 (KIAA1586)
- TBC1D13 (TBC1 domain family member 13)
- LEPROT (leptin receptor overlapping transcript)
- BACH1 (BTB domain and CNC homolog 1)
- NHS (NHS actin remodeling regulator)

Weak evidence from PAR-CLIP, PMID 21572407 (50):
KPNA1, PTBP1, ATP5MC3, SPC25, SIX4, FAM135A, GPC4, XKR9, ESYT1, DR1, ANGPTL3, SPCS3, KLRC3, UBE2H, UBE2D2, PARP15, HOXA13, FAM53C, ACSM2B, SH3BGRL, ABHD5, GIMAP4, HMGN2, PRELID1, RGPD4,
H2BC5, SIK1, PTP4A1, ENPP5, LIPA, XIAP, WBP4, G3BP1, MAP2K4, MKLN1, SYNCRIP, PDE12, PCMTD1, METTL8, HPRT1, RPL7L1, CHEK2, SLC5A3, CRNKL1, KLHL28, GPR27, FOXN2, PEX7, KLF7, SLC35D4

Weak evidence from PAR-CLIP, PMID 22012620 (16):
CCNB1 HMBOX1 GDE1 RBM4B RAB32 FRY SLC9A4 CSE1L IKZF5 PAFAH1B2 TMEM41B EFNA5 SHISA9 PANX1 ARL13B ETNK1

Weak evidence from PAR-CLIP, PMID 22100165 (17):
- FEM1C (fem-1 homolog C)
- GTF2H5 (general transcription factor IIH subunit 5)
- MCC (MCC regulator of Wnt signaling pathway)
- MRPS5 (mitochondrial ribosomal protein S5)
- NECTIN3 (nectin cell adhesion molecule 3)
- NEK7 (NIMA related kinase 7)
- PLET1 (placenta expressed transcript 1)
- PRPS1L1 (phosphoribosyl pyrophosphate synthetase 1 like 1)
- PTCHD1 (patched domain containing 1)
- SAMD8 (sterile alpha motif domain containing 8)
- SEM1 (SEM1 26S proteasome subunit)
- TM6SF1 (transmembrane 6 superfamily member 1)
- VLDLR (very low density lipoprotein receptor)
- ZDHHC21 (zDHHC palmitoyltransferase 21)
- ZNF207 (zinc finger protein 207)
- ZNF562 (zinc finger protein 562)
- ZNRF2 (zinc and ring finger 2)

Weak evidence from PAR-CLIP, PMID 22291592 (1):
- ZBTB20 (zinc finger and BTB domain containing 20)

Weak evidence from PAR-CLIP, PMID 23446348 (16):
- ACTN4 (actinin alpha 4)
- ANP32B (acidic nuclear phosphoprotein 32 family member B)
- BRIX1 (biogenesis of ribosomes BRX1)
- CYP20A1 (cytochrome P450 family 20 subfamily A member 1)
- DDIT4 (DNA damage inducible transcript 4)
- GRM5 (glutamate metabotropic receptor 5)
- LRRC55 (leucine rich repeat containing 55)
- MTHFD2 (methylenetetrahydrofolate dehydrogenase (NADP+ dependent) 2, methenyltetrahydrofolate cyclohydrolase)
- NPM3 (nucleophosmin/nucleoplasmin 3)
- POLR1B (RNA polymerase I subunit B)
- RSBN1 (round spermatid basic protein 1)
- TM9SF3 (transmembrane 9 superfamily member 3)
- TRA2B (transformer 2 beta homolog)
- YOD1 (YOD1 deubiquitinase)
- ZNF154 (zinc finger protein 154)
- ZNF711 (ZFX family zinc finger ZNF711)

Weak evidence from PAR-CLIP, PMID 23592263 (20):
XRCC6, CEP120, MDFIC, IL6ST, ZBTB38, PHB2, SMAD5, ALG9, GTPBP2, IPMK, PEG10, KIF2C, KLHL11, MTMR6, YWHAE, ERH, DDB1, ANKEF1, AGO2, FAM3C

Weak evidence from PAR-CLIP, PMID 24398324 (14):
CAPZA1 CDC50B CDK4 CELSR3 CLIP1 INHBA PTBP2 SMG1 SPPL2A SPRYD4 SVOP TRIM37 UBE2D1 USP53

Weak evidence from PAR-CLIP, PMID 26701625 (6):
- PKD1 (polycystin 1, transient receptor potential channel interacting)
- PPP1R18 (protein phosphatase 1 regulatory subunit 18)
- PTPN1 (protein tyrosine phosphatase non-receptor type 1)
- UHMK1 (U2AF homology motif kinase 1)
- SDE2 (spliceosome associated SDE2)
- NACC2 (NACC family member 2)

Weak evidence from PAR-CLIP, PMID 27292025 (6):
CDKL2 ZMPSTE24 RBMS2 RDH11 CD47 TPRA1
